Curated chemical-gene interactions, Comparative Toxicogenomics Database
Organism: Homo sapiens

Interactions in context:
- [NAT2 protein results in increased metabolism of 1,7-dimethylxanthine] which results in increased chemical synthesis of the compound (PMID 19215233)

Compound: 5-acetylamino-6-formylamino-3-methyluracil (MeSH C036692)
